Candidate Homo sapiens genes, from OCR of the figure and alias matching: NLRP3, ADIPOR1, KLB, FGF21, APPL1

Caption: The molecular mechanisms of exercise-enhanced brain neuroplasticity by enhancing various peripheral factors.Physical exercise significantly increases ADPN levels and inhibits inflammatory factors in the blood to regulate glucolipid metabolism and insulin sensitivity. Exercise enhances mitochondrial function and oxidative stress by activating the ADPN-SIRT1-PGC-1α signaling pathway in skeletal muscles. In addition, exercise can enhance metabolism and insulin resistance by inducing ADPN signaling in the serum and increasing FGF21 sensitivity in the liver. Physical exercise enhances hippocampal adult neurogenesis and synaptic density and functions through the ADPN-AMPK signaling pathway and ADPN-Notch signaling pathway activation. In the hypothalamus, exercise promotes caloric restriction by increasing APPL1 protein levels and attenuating Drosophila TRB3 levels. Moreover, exercise affects the microbiota and cognition, which links the stimulation of the immune system (NLRP3, IL-1β, and caspase-1) and endocrine signaling, such as the hypothalamus‒pituitary‒adrenal axis, with the secretion levels of ADPN and the brain‒gut‒microbiota axis (Liu et al., 2013; Polito et al., 2020). Multiple actions could contribute to the pro-cognitive effects of physical exercise. Created with BioRender.com. CNS: Central nervous system; FFAs: free fatty acids; FGDR1: fibroblast growth factor receptor-1; FGF21: fibroblast growth factor 21; KLB: β-klotho; NLRP3: nucleotide-binding oligomerization domain-like receptor protein 3; TRB3: tribble protein 3
Paper: Adiponectin as a potential mediator of the pro-cognitive effects of physical exercise on Alzheimer’s disease. Hui-Hui Guo, et al. Neural Regen Res. 2026 Jan;21(1). PMC12094572, F3
Pathway figure: Molecular mechanisms of exercise-enhanced brain neuroplasticity by enhancing various peripheral factors
